Candidate Homo sapiens genes, from OCR of the figure and alias matching: IRF3, PML, ATRX, RELA, HDAC3, IFRD1, EGFR

Caption: Viral regulation of host proteins via post translational modifications. HSV-1 US3 protein can hyperphosphorylate IRF3 and RelA to prevent their nuclear localization and transcription activation functions. HCMV can inhibit the Jak-mediated STAT1 phosphorylation in an SHP2-dependent manner, preventing STAT1-mediated induction of IFN-inducing genes. E4orf4 of adenovirus, together with PP2A, reduces phosphorylation of DDR proteins to inhibit DNA damage response. HPV infection enhances HDAC3-mediated RelA deacetylation by upregulating IFRD1 via the EGFR pathway, which decreases the duration of NF-κB signaling. HCMV IE1 binds to PML and limits its SUMOylation, repressing the formation of PML-NBs. Phosphorylation, P; acetylation, Ac; SUMOylation, SUMO.
Paper: Diverse mechanisms evolved by DNA viruses to inhibit early host defenses. Marni S. Crow, et al. Crit Rev Biochem Mol Biol. ;51(6):452-481. PMC5285405, F5
Pathway figure: Viral regulation of host proteins via post translational modifications
